MNXR96905: L-carnitine transport via ABC system

Reaction: (R)-carnitine (MNXM1105737) [side 1] + H(+) (MNXM1) [side 1] + ADP (MNXM40333) [side 1] + phosphate (MNXM9) [side 1] = (R)-carnitine (MNXM1105737) [side 2] + ATP (MNXM3) [side 1] + H2O (WATER) [side 1]
Mass and charge balanced. Transport between compartments.
Compounds:
- (R)-carnitine (MNXM1105737; chebi:16347), C7H15NO3, charge 0, SMILES C[N+](C)(C)C[C@H](O)CC(=O)[O-]
- H(+) (MNXM1; mnx:PROTON), H, charge 1, SMILES [H+]
- ADP (MNXM40333; chebi:456216), C10H12N5O10P2, charge -3, SMILES NC1=NC=NC2=C1N=CN2[C@@H]1O[C@H](COP(=O)([O-])OP(=O)([O-])[O-])[C@@H](O)[C@H]1O
- phosphate (MNXM9; chebi:43474), HO4P, charge -2, SMILES [H]OP(=O)([O-])[O-]
- ATP (MNXM3; chebi:30616), C10H12N5O13P3, charge -4, SMILES NC1=NC=NC2=C1N=CN2[C@@H]1O[C@H](COP(=O)([O-])OP(=O)([O-])OP(=O)([O-])[O-])[C@@H](O)[C@H]1O
- H2O (WATER; mnx:WATER), H2O, charge 0, SMILES [H]O[H]

The same reaction in each source database:
- BiGG CRNabc (L-carnitine transport via ABC system): ADP C10H12N5O10P2 [cytosol] + L-Carnitine [cytosol] + H+ [cytosol] + Phosphate [cytosol] = ATP C10H12N5O13P3 [cytosol] + H2O H2O [cytosol] + L-Carnitine [extracellular]
- BiGG CRNabcpp (L-carnitine transport via ABC system (periplasm)): ADP C10H12N5O10P2 [cytosol] + L-Carnitine [cytosol] + H+ [cytosol] + Phosphate [cytosol] = ATP C10H12N5O13P3 [cytosol] + H2O H2O [cytosol] + L-Carnitine [periplasm]
- MetaCyc TRANS-RXN-450: L-carnitine [outside] + ATP [inside] + H2O [inside] => L-carnitine [inside] + ADP [inside] + phosphate [inside] + H+ [inside]
- ModelSEED rxn05180 (Carnitine-ABC transport; CRNabc; L-carnitine transport via ABC system): H2O [inside] + ATP [inside] + Carnitine [outside] = ADP [inside] + Phosphate [inside] + H+ [inside] + Carnitine [inside]
- ModelSEED rxn08253 (L-carnitine transport via ABC system (periplasm); CRNabcpp; Carnitine-ABC transport; L-carnitine transport via ABC system): H2O [inside] + ATP [inside] + Carnitine [outside] = ADP [inside] + Phosphate [inside] + H+ [inside] + Carnitine [inside]
